Equation: IMP + H2O = 5-formamido-1-(5-phospho-D-ribosyl)imidazole-4-carboxamide
Left side:
- IMP [IMP(2−)]: CHEBI:58053; formula C10H11N4O8P, charge -2; SMILES O=c1[nH]cnc2c1ncn2[C@@H]1O[C@H](COP(=O)([O-])[O-])[C@@H](O)[C@H]1O
- H2O [water]: CHEBI:15377; formula H2O, charge 0; SMILES O
Right side:
- 5-formamido-1-(5-phospho-D-ribosyl)imidazole-4-carboxamide [5-formamido-1-(5-phospho-D-ribosyl)imidazole-4-carboxamide(2−)]: CHEBI:58467; formula C10H13N4O9P, charge -2; SMILES NC(=O)c1ncn([C@@H]2O[C@H](COP(=O)([O-])[O-])[C@@H](O)[C@H]2O)c1NC=O
Reaction SMILES (left to right): O=C1NC=NC2=C1N=CN2[C@@H]1O[C@H](COP(=O)([O-])[O-])[C@@H](O)[C@H]1O.[H]O[H]>>[H]C(=O)NC1=C(C(N)=O)N=CN1[C@@H]1O[C@H](COP(=O)([O-])[O-])[C@@H](O)[C@H]1O
Status: approved, chemically balanced.

Enzymes curated in Swiss-Prot (492 proteins, 491 organisms):
- Cryptococcus neoformans (strain H99 / ATCC 208821 / CBS 10515 / FGSC 9487) (Cryptococcus neoformans var. grubii serotype A): ADE16 (J9VJP1; experimental; PMID:36063996)
- Homo sapiens (Human): ATIC (P31939; physiological direction right-to-left; experimental; PMID:11948179, PMID:14756554)
- Saccharomyces cerevisiae (strain ATCC 204508 / S288c) (Baker's yeast): ADE17 (P38009; experimental; PMID:10877846, PMID:9169872); ADE16 (P54113; experimental; PMID:10877846, PMID:9143321)
- Acaryochloris marina (strain MBIC 11017): purH (B0BZH9; by sequence model)
- Acetivibrio thermocellus (strain ATCC 27405 / DSM 1237 / JCM 9322 / NBRC 103400 / NCIMB 10682 / NRRL B-4536 / VPI 7372) (Clostridium thermocellum): purH (A3DEU9; by sequence model)
- Acidiphilium cryptum (strain JF-5): purH (A5FUH4; by sequence model)
- Acidithiobacillus ferrooxidans (strain ATCC 23270 / DSM 14882 / CIP 104768 / NCIMB 8455) (Ferrobacillus ferrooxidans (strain ATCC 23270)): purH (B7J5P7; by sequence model)
- Acidithiobacillus ferrooxidans (strain ATCC 53993 / BNL-5-31) (Leptospirillum ferrooxidans (ATCC 53993)): purH (B5EL42; by sequence model)
- Aeromonas hydrophila subsp. hydrophila (strain ATCC 7966 / DSM 30187 / BCRC 13018 / CCUG 14551 / JCM 1027 / KCTC 2358 / NCIMB 9240 / NCTC 8049): purH (A0KGJ2; by sequence model)
- Aeromonas salmonicida (strain A449): purH (A4SR98; by sequence model)
- Agrobacterium fabrum (strain C58 / ATCC 33970) (Agrobacterium tumefaciens (strain C58)): purH (Q8UBM8; by sequence model)
- Alcanivorax borkumensis (strain ATCC 700651 / DSM 11573 / NCIMB 13689 / SK2): purH (Q0VMY5; by sequence model)
- Aliivibrio fischeri (strain ATCC 700601 / ES114) (Vibrio fischeri): purH (Q5E257; by sequence model)
- Aliivibrio fischeri (strain MJ11) (Vibrio fischeri): purH (B5FC70; by sequence model)
- Aliivibrio salmonicida (strain LFI1238) (Vibrio salmonicida (strain LFI1238)): purH (B6ENA8; by sequence model)
- Alkaliphilus metalliredigens (strain QYMF): purH (A6TLS7; by sequence model)
- Alkaliphilus oremlandii (strain OhILAs) (Clostridium oremlandii (strain OhILAs)): purH (A8MLI9; by sequence model)
- Allochromatium vinosum (strain ATCC 17899 / DSM 180 / NBRC 103801 / NCIMB 10441 / D) (Chromatium vinosum): purH (Q46480; by sequence model)
- Alteromonas mediterranea (strain DSM 17117 / CIP 110805 / LMG 28347 / Deep ecotype): purH (B4S133; by sequence model)
- Anaeromyxobacter dehalogenans (strain 2CP-C): purH (Q2IKQ7; by sequence model)
- Anaeromyxobacter dehalogenans (strain ATCC BAA-258 / DSM 21875 / 2CP-1): purH (B8JHC9; by sequence model)
- Anaeromyxobacter sp. (strain Fw109-5): purH (A7HA60; by sequence model)
- Anaeromyxobacter sp. (strain K): purH (B4UJ61; by sequence model)
- Anoxybacillus flavithermus (strain DSM 21510 / WK1): purH (B7GFU2; by sequence model)
- Aquifex aeolicus (strain VF5): purH (O67775; by sequence model)
- Azotobacter vinelandii (strain DJ / ATCC BAA-1303): purH (C1DLJ1; by sequence model)
- Bacillus anthracis: purH (Q81ZG8; by sequence model)
- Bacillus anthracis (strain A0248): purH (C3PBN4; by sequence model)
- Bacillus anthracis (strain CDC 684 / NRRL 3495): purH (C3L536; by sequence model)
- Bacillus cereus (strain 03BB102): purH (C1EV67; by sequence model)
- Bacillus cereus (strain AH187): purH (B7HS36; by sequence model)
- Bacillus cereus (strain AH820): purH (B7JM89; by sequence model)
- Bacillus cereus (strain ATCC 10987 / NRS 248): purH (Q73EN1; by sequence model)
- Bacillus cereus (strain ATCC 14579 / DSM 31 / CCUG 7414 / JCM 2152 / NBRC 15305 / NCIMB 9373 / NCTC 2599 / NRRL B-3711): purH (Q81IP9; by sequence model)
- Bacillus cereus (strain B4264): purH (B7H4U0; by sequence model)
- Bacillus cereus (strain G9842): purH (B7IUV7; by sequence model)
- Bacillus cereus (strain Q1): purH (B9J1K9; by sequence model)
- Bacillus cereus (strain ZK / E33L): purH (Q63GS9; by sequence model)
- Bacillus cytotoxicus (strain DSM 22905 / CIP 110041 / 391-98 / NVH 391-98): purH (A7GKI2; by sequence model)
- Bacillus mycoides (strain KBAB4) (Bacillus weihenstephanensis): purH (A9VRF5; by sequence model)
- Bacillus subtilis (strain 168): purH (P12048; by sequence model)
- Bacillus thuringiensis (strain Al Hakam): purH (A0R900; by sequence model)
- Bacillus thuringiensis subsp. konkukian (strain 97-27): purH (Q6HPA0; by sequence model)
- Bacteroides thetaiotaomicron (strain ATCC 29148 / DSM 2079 / JCM 5827 / CCUG 10774 / NCTC 10582 / VPI-5482 / E50): purH (Q8A155; by sequence model)
- Bartonella bacilliformis (strain ATCC 35685 / KC583 / Herrer 020/F12,63): purH (A1UR09; by sequence model)
- Bartonella henselae (strain ATCC 49882 / DSM 28221 / CCUG 30454 / Houston 1) (Rochalimaea henselae): purH (Q6G5S5; by sequence model)
- Bartonella quintana (strain Toulouse) (Rochalimaea quintana): purH (Q6FYG4; by sequence model)
- Bartonella tribocorum (strain DSM 28219 / CCUG 45778 / CIP 105476 / IBS 506): purH (A9IZD0; by sequence model)
- Baumannia cicadellinicola subsp. Homalodisca coagulata: purH (Q1LU51; by sequence model)
- Bifidobacterium longum (strain DJO10A): purH (B3DRY6; by sequence model)
- Bifidobacterium longum (strain NCC 2705): purH (Q8G6B1; by sequence model)
- Bos taurus (Bovine): ATIC (Q0VCK0; physiological direction right-to-left; by similarity)
- Brachyspira hyodysenteriae (strain ATCC 49526 / WA1): purH (C0QXU6; by sequence model)
- Bradyrhizobium diazoefficiens (strain JCM 10833 / BCRC 13528 / IAM 13628 / NBRC 14792 / USDA 110): purH (Q89WU7; by sequence model)
- Brucella abortus (strain 2308): purH (Q2YLH0; by sequence model)
- Brucella abortus (strain S19): purH (B2S7P0; by sequence model)
- Brucella abortus biovar 1 (strain 9-941): purH (Q57B71; by sequence model)
- Brucella anthropi (strain ATCC 49188 / DSM 6882 / CCUG 24695 / JCM 21032 / LMG 3331 / NBRC 15819 / NCTC 12168 / Alc 37) (Ochrobactrum anthropi): purH (A6WXV3; by sequence model)
- Brucella canis (strain ATCC 23365 / NCTC 10854 / RM-666): purH (A9M854; by sequence model)
- Brucella melitensis biotype 1 (strain ATCC 23456 / CCUG 17765 / NCTC 10094 / 16M): purH (P67539; by sequence model)
- Brucella melitensis biotype 2 (strain ATCC 23457): purH (C0RF67; by sequence model)
- Brucella ovis (strain ATCC 25840 / 63/290 / NCTC 10512): purH (A5VSF8; by sequence model)
- Brucella suis (strain ATCC 23445 / NCTC 10510): purH (A9WWU1; by sequence model)
- Brucella suis biovar 1 (strain 1330): purH (P67540; by sequence model)
- Buchnera aphidicola subsp. Acyrthosiphon pisum (strain 5A): purH (B8D8J3; by sequence model)
- Buchnera aphidicola subsp. Acyrthosiphon pisum (strain APS) (Acyrthosiphon pisum symbiotic bacterium): purH (P57143; by sequence model)
- Buchnera aphidicola subsp. Acyrthosiphon pisum (strain Tuc7): purH (B8D6U7; by sequence model)
- Buchnera aphidicola subsp. Baizongia pistaciae (strain Bp): purH (Q89B23; by sequence model)
- Buchnera aphidicola subsp. Schizaphis graminum (strain Sg): purH (Q8KA70; by sequence model)
- Burkholderia ambifaria (strain ATCC BAA-244 / DSM 16087 / CCUG 44356 / LMG 19182 / AMMD) (Burkholderia cepacia (strain AMMD)): purH (Q0BI80; by sequence model)
- Burkholderia ambifaria (strain MC40-6): purH (B1YTE2; by sequence model)
- Burkholderia cenocepacia (strain ATCC BAA-245 / DSM 16553 / LMG 16656 / NCTC 13227 / J2315 / CF5610) (Burkholderia cepacia (strain J2315)): purH (B4EES4; by sequence model)
- Burkholderia cenocepacia (strain HI2424): purH (A0K4L7; by sequence model)
- Burkholderia lata (strain ATCC 17760 / DSM 23089 / LMG 22485 / NCIMB 9086 / R18194 / 383): purH (Q39JI8; by sequence model)
- Burkholderia mallei (strain ATCC 23344): purH (Q62HA6; by sequence model)
- Burkholderia mallei (strain NCTC 10229): purH (A2S597; by sequence model)
- Burkholderia mallei (strain NCTC 10247): purH (A3MP76; by sequence model)
- Burkholderia mallei (strain SAVP1): purH (A1V068; by sequence model)
- Burkholderia multivorans (strain ATCC 17616 / 249): purH (A9AH70; by sequence model)
- Burkholderia orbicola (strain AU 1054): purH (Q1BZ33; by sequence model)
- Burkholderia orbicola (strain MC0-3): purH (B1JVV6; by sequence model)
- Burkholderia pseudomallei (strain 1106a): purH (A3NZ64; by sequence model)
- Burkholderia pseudomallei (strain 1710b): purH (Q3JNS8; by sequence model)
- Burkholderia pseudomallei (strain 668): purH (A3NDF2; by sequence model)
- Burkholderia pseudomallei (strain K96243): purH (Q63QX8; by sequence model)
- Burkholderia thailandensis (strain ATCC 700388 / DSM 13276 / CCUG 48851 / CIP 106301 / E264): purH (Q2SZ52; by sequence model)
- Burkholderia vietnamiensis (strain G4 / LMG 22486) (Burkholderia cepacia (strain R1808)): purH (A4JBL5; by sequence model)
- Caldanaerobacter subterraneus subsp. tengcongensis (strain DSM 15242 / JCM 11007 / NBRC 100824 / MB4) (Thermoanaerobacter tengcongensis): purH (Q8RC55; by sequence model)
- Caldicellulosiruptor bescii (strain ATCC BAA-1888 / DSM 6725 / KCTC 15123 / Z-1320) (Anaerocellum thermophilum): purH (B9MS89; by sequence model)
- Caldicellulosiruptor saccharolyticus (strain ATCC 43494 / DSM 8903 / Tp8T 6331): purH (A4XKZ2; by sequence model)
- Campylobacter concisus (strain 13826): purH (A7ZCZ7; by sequence model)
- Campylobacter curvus (strain 525.92): purH (A7GYY6; by sequence model)
- Campylobacter jejuni (strain RM1221): purH (Q5HUK6; by sequence model)
- Campylobacter jejuni subsp. doylei (strain ATCC BAA-1458 / RM4099 / 269.97): purH (A7H375; by sequence model)
- Campylobacter jejuni subsp. jejuni serotype O:2 (strain ATCC 700819 / NCTC 11168): purH (Q9PNY2; by sequence model)
- Campylobacter jejuni subsp. jejuni serotype O:23/36 (strain 81-176): purH (A1VZU4; by sequence model)
- Campylobacter jejuni subsp. jejuni serotype O:6 (strain 81116 / NCTC 11828): purH (A8FM07; by sequence model)
- Caulobacter vibrioides (strain ATCC 19089 / CIP 103742 / CB 15) (Caulobacter crescentus): purH (Q9ABY4; by sequence model)
- Cereibacter sphaeroides (strain ATCC 17023 / DSM 158 / JCM 6121 / CCUG 31486 / LMG 2827 / NBRC 12203 / NCIMB 8253 / ATH 2.4.1.) (Rhodobacter sphaeroides): purH (Q3IYU8; by sequence model)
- Cereibacter sphaeroides (strain ATCC 17025 / ATH 2.4.3) (Rhodobacter sphaeroides): purH (A4WWQ0; by sequence model)
- Cereibacter sphaeroides (strain ATCC 17029 / ATH 2.4.9) (Rhodobacter sphaeroides): purH (A3PNE9; by sequence model)
- Cereibacter sphaeroides (strain KD131 / KCTC 12085) (Rhodobacter sphaeroides): purH (B9KP36; by sequence model)
- Chelativorans sp. (strain BNC1): purH (Q11CT4; by sequence model)
- Chlorobaculum parvum (strain DSM 263 / NCIMB 8327) (Chlorobium vibrioforme subsp. thiosulfatophilum): purH (B3QQA5; by sequence model)
- Chlorobaculum tepidum (strain ATCC 49652 / DSM 12025 / NBRC 103806 / TLS) (Chlorobium tepidum): purH (Q8KFK6; by sequence model)
- Chlorobium chlorochromatii (strain CaD3): purH (Q3ATZ1; by sequence model)
- Chlorobium limicola (strain DSM 245 / NBRC 103803 / 6330): purH (B3EEI0; by sequence model)
- Chlorobium luteolum (strain DSM 273 / BCRC 81028 / 2530) (Pelodictyon luteolum): purH (Q3B5R1; by sequence model)
- Chlorobium phaeobacteroides (strain BS1): purH (B3ELV3; by sequence model)
- Chlorobium phaeobacteroides (strain DSM 266 / SMG 266 / 2430): purH (A1BE85; by sequence model)
- Chlorobium phaeovibrioides (strain DSM 265 / 1930) (Prosthecochloris vibrioformis (strain DSM 265)): purH (A4SDE6; by sequence model)
- Chloroflexus aurantiacus (strain ATCC 29366 / DSM 635 / J-10-fl): purH (A9WEK8; by sequence model)
- Chloroherpeton thalassium (strain ATCC 35110 / GB-78): purH (B3QS62; by sequence model)
- Chromobacterium violaceum (strain ATCC 12472 / DSM 30191 / JCM 1249 / CCUG 213 / NBRC 12614 / NCIMB 9131 / NCTC 9757 / MK): purH (Q7P0M1; by sequence model)
- Citrifermentans bemidjiense (strain ATCC BAA-1014 / DSM 16622 / JCM 12645 / Bem) (Geobacter bemidjiensis): purH (B5EBF9; by sequence model)
- Citrobacter koseri (strain ATCC BAA-895 / CDC 4225-83 / SGSC4696): purH (A8AKS0; by sequence model)
- Clostridioides difficile (strain 630) (Peptoclostridium difficile): purH (Q18CW0; by sequence model)
- Clostridium acetobutylicum (strain ATCC 824 / DSM 792 / JCM 1419 / IAM 19013 / LMG 5710 / NBRC 13948 / NRRL B-527 / VKM B-1787 / 2291 / W): purH (Q97J91; by sequence model)
- Clostridium beijerinckii (strain ATCC 51743 / NCIMB 8052) (Clostridium acetobutylicum): purH (A6LSB3; by sequence model)
- Clostridium botulinum (strain 657 / Type Ba4): purH (C3L2U9; by sequence model)
- Clostridium botulinum (strain ATCC 19397 / Type A): purH (A7FXD3; by sequence model)
- Clostridium botulinum (strain Alaska E43 / Type E3): purH (B2V3C3; by sequence model)
- Clostridium botulinum (strain Eklund 17B / Type B): purH (B2TN76; by sequence model)
- Clostridium botulinum (strain Hall / ATCC 3502 / NCTC 13319 / Type A): purH (A5I5V9; by sequence model)
- Clostridium botulinum (strain Kyoto / Type A2): purH (C1FV76; by sequence model)
- Clostridium botulinum (strain Langeland / NCTC 10281 / Type F): purH (A7GH96; by sequence model)
- Clostridium botulinum (strain Loch Maree / Type A3): purH (B1KZ55; by sequence model)
- Clostridium botulinum (strain Okra / Type B1): purH (B1IL57; by sequence model)
- Clostridium kluyveri (strain ATCC 8527 / DSM 555 / NBRC 12016 / NCIMB 10680 / K1): purH (A5N0Q0; by sequence model)
- Clostridium kluyveri (strain NBRC 12016): purH (B9E4K6; by sequence model)
- Clostridium novyi (strain NT): purH (A0Q1J0; by sequence model)
- Clostridium perfringens (strain 13 / Type A): purH (Q8XMK2; by sequence model)
- Clostridium perfringens (strain ATCC 13124 / DSM 756 / JCM 1290 / NCIMB 6125 / NCTC 8237 / Type A): purH (Q0TTB0; by sequence model)
- Clostridium perfringens (strain SM101 / Type A): purH (Q0SV48; by sequence model)
- Clostridium tetani (strain Massachusetts / E88): purH (Q892X3; by sequence model)
- Colwellia psychrerythraea (strain 34H / ATCC BAA-681) (Vibrio psychroerythus): purH (Q489F4; by sequence model)
- Corynebacterium ammoniagenes (Brevibacterium ammoniagenes): purH (Q9RHX6; by sequence model)
- Corynebacterium aurimucosum (strain ATCC 700975 / DSM 44827 / CIP 107346 / CN-1) (Corynebacterium nigricans): purH (C3PF03; by sequence model)
- Corynebacterium diphtheriae (strain ATCC 700971 / NCTC 13129 / Biotype gravis): purH (Q6NID8; by sequence model)
- Corynebacterium efficiens (strain DSM 44549 / YS-314 / AJ 12310 / JCM 11189 / NBRC 100395): purH (Q8FR29; by sequence model)
- Corynebacterium glutamicum (strain ATCC 13032 / DSM 20300 / JCM 1318 / BCRC 11384 / CCUG 27702 / LMG 3730 / NBRC 12168 / NCIMB 10025 / NRRL B-2784 / 534): purH (Q8NS21; by sequence model)
- Corynebacterium glutamicum (strain R): purH (A4QCK4; by sequence model)
- Cronobacter sakazakii (strain ATCC BAA-894) (Enterobacter sakazakii): purH (A7MJ89; by sequence model)
- Cupriavidus metallidurans (strain ATCC 43123 / DSM 2839 / NBRC 102507 / CH34) (Ralstonia metallidurans): purH (Q1LRB3; by sequence model)
- Cupriavidus necator (strain ATCC 17699 / DSM 428 / KCTC 22496 / NCIMB 10442 / H16 / Stanier 337) (Ralstonia eutropha): purH (Q0KEC0; by sequence model)
- Cupriavidus pinatubonensis (strain JMP 134 / LMG 1197) (Cupriavidus necator (strain JMP 134)): purH (Q475R4; by sequence model)
- Cupriavidus taiwanensis (strain DSM 17343 / BCRC 17206 / CCUG 44338 / CIP 107171 / LMG 19424 / R1) (Ralstonia taiwanensis (strain LMG 19424)): purH (B2AH76; by sequence model)
- Cutibacterium acnes (strain DSM 16379 / KPA171202) (Propionibacterium acnes): purH (Q6A6Y8; by sequence model)
- Cyanothece sp. (strain PCC 7425 / ATCC 29141): purH (B8HPG4; by sequence model)
- Deinococcus deserti (strain DSM 17065 / CIP 109153 / LMG 22923 / VCD115): purH (C1CWJ7; by sequence model)
- Deinococcus geothermalis (strain DSM 11300 / CIP 105573 / AG-3a): purH (Q1J119; by sequence model)
- Deinococcus radiodurans (strain ATCC 13939 / DSM 20539 / JCM 16871 / CCUG 27074 / LMG 4051 / NBRC 15346 / NCIMB 9279 / VKM B-1422 / R1): purH (Q9RW01; by sequence model)
- Desulfitobacterium hafniense (strain DSM 10664 / DCB-2): purH (B8FP05; by sequence model)
- Desulfitobacterium hafniense (strain Y51): purH (Q24QH6; by sequence model)
- Dictyostelium discoideum (Social amoeba): purH (Q86L14; by similarity)
- Dinoroseobacter shibae (strain DSM 16493 / NCIMB 14021 / DFL 12): purH (A8LMD0; by sequence model)
- Ectopseudomonas mendocina (strain ymp) (Pseudomonas mendocina): purH (A4XQ60; by sequence model)
- Elusimicrobium minutum (strain Pei191): purH (B2KCF7; by sequence model)
- Enterococcus faecalis (strain ATCC 700802 / V583): purH (Q833Z3; by sequence model)
- Erwinia tasmaniensis (strain DSM 17950 / CFBP 7177 / CIP 109463 / NCPPB 4357 / Et1/99): purH (B2VG81; by sequence model)
- Escherichia coli (strain 55989 / EAEC): purH (B7LAV3; by sequence model)
- Escherichia coli (strain ATCC 8739 / DSM 1576 / NBRC 3972 / NCIMB 8545 / WDCM 00012 / Crooks): purH (B1IUP1; by sequence model)
- Escherichia coli (strain K12 / DH10B): purH (B1XC09; by sequence model)
- Escherichia coli (strain K12 / MC4100 / BW2952): purH (C5A0U7; by sequence model)
- Escherichia coli (strain K12): purH (P15639)
- Escherichia coli (strain SE11): purH (B6I5L8; by sequence model)
- Escherichia coli (strain SMS-3-5 / SECEC): purH (B1LPG6; by sequence model)
- Escherichia coli (strain UTI89 / UPEC): purH (Q1R5X1; by sequence model)
- Escherichia coli O127:H6 (strain E2348/69 / EPEC): purH (B7UPG1; by sequence model)
- Escherichia coli O139:H28 (strain E24377A / ETEC): purH (A7ZUM3; by sequence model)
- Escherichia coli O157:H7: purH (Q8X611; by sequence model)
- Escherichia coli O157:H7 (strain EC4115 / EHEC): purH (B5Z0A3; by sequence model)
- Escherichia coli O17:K52:H18 (strain UMN026 / ExPEC): purH (B7NFU7; by sequence model)
- Escherichia coli O1:K1 / APEC: purH (A1AIH7; by sequence model)
- Escherichia coli O45:K1 (strain S88 / ExPEC): purH (B7MIZ2; by sequence model)
- Escherichia coli O6:H1 (strain CFT073 / ATCC 700928 / UPEC): purH (Q8FB68; by sequence model)
- Escherichia coli O6:K15:H31 (strain 536 / UPEC): purH (Q0TA59; by sequence model)
- Escherichia coli O7:K1 (strain IAI39 / ExPEC): purH (B7NRT9; by sequence model)
- Escherichia coli O8 (strain IAI1): purH (B7M7R5; by sequence model)
- Escherichia coli O81 (strain ED1a): purH (B7MRD0; by sequence model)
- Escherichia coli O9:H4 (strain HS): purH (A8A7A6; by sequence model)
- Escherichia fergusonii (strain ATCC 35469 / DSM 13698 / CCUG 18766 / IAM 14443 / JCM 21226 / LMG 7866 / NBRC 102419 / NCTC 12128 / CDC 0568-73): purH (B7LUJ6; by sequence model)
- Fusobacterium nucleatum subsp. nucleatum (strain ATCC 25586 / DSM 15643 / BCRC 10681 / CIP 101130 / JCM 8532 / KCTC 2640 / LMG 13131 / VPI 4355): purH (Q8REV6; by sequence model)
- Gallus gallus (Chicken): ATIC (P31335; physiological direction right-to-left; by similarity)
- Geobacter metallireducens (strain ATCC 53774 / DSM 7210 / GS-15): purH (Q39RK1; by sequence model)
- Geobacter sp. (strain M21): purH (C6E5Z3; by sequence model)
- Geobacter sulfurreducens (strain ATCC 51573 / DSM 12127 / PCA): purH (Q74FJ9; by sequence model)
- Geotalea daltonii (strain DSM 22248 / JCM 15807 / FRC-32) (Geobacter daltonii): purH (B9M4Q6; by sequence model)
- Geotalea uraniireducens (strain Rf4) (Geobacter uraniireducens): purH (A5G879; by sequence model)
- Gloeothece citriformis (strain PCC 7424) (Cyanothece sp. (strain PCC 7424)): purH (B7KGS0; by sequence model)
- Haemophilus influenzae (strain ATCC 51907 / DSM 11121 / KW20 / Rd): purH (P43852; by sequence model)
- Halalkalibacterium halodurans (strain ATCC BAA-125 / DSM 18197 / FERM 7344 / JCM 9153 / C-125) (Bacillus halodurans): purH (Q9KF53; by sequence model)
- Haloarcula marismortui (strain ATCC 43049 / DSM 3752 / JCM 8966 / VKM B-1809) (Halobacterium marismortui): purO (Q5UZ65; by sequence model)
- Halobacterium salinarum (strain ATCC 29341 / DSM 671 / R1): purO (B0R7Q4; by sequence model)
- Halobacterium salinarum (strain ATCC 700922 / JCM 11081 / NRC-1) (Halobacterium halobium): purO (Q9HMV4; by sequence model)
- Haloquadratum walsbyi (strain DSM 16790 / HBSQ001): purO (Q18DI6; by sequence model)
- Halorubrum lacusprofundi (strain ATCC 49239 / DSM 5036 / JCM 8891 / ACAM 34): purO (B9LU81; by sequence model)
- Heliobacterium modesticaldum (strain ATCC 51547 / Ice1): purH (B0TEC5; by sequence model)
- Herminiimonas arsenicoxydans: purH (A4G1U6; by sequence model)
- Histophilus somni (strain 129Pt) (Haemophilus somnus): purH (Q0I557; by sequence model)
- Histophilus somni (strain 2336) (Haemophilus somnus): purH (B0UWT1; by sequence model)
- Hydrogenovibrio crunogenus (strain DSM 25203 / XCL-2) (Thiomicrospira crunogena): purH (Q31II8; by sequence model)
- Jannaschia sp. (strain CCS1): purH (Q28K03; by sequence model)
- Janthinobacterium sp. (strain Marseille) (Minibacterium massiliensis): purH (A6SUQ1; by sequence model)
- Klebsiella pneumoniae subsp. pneumoniae (strain ATCC 700721 / MGH 78578): purH (A6TGR3; by sequence model)
- Klebsiella variicola (strain 342) (Klebsiella pneumoniae): purH (B5XYD2; by sequence model)
- Lacticaseibacillus casei (strain BL23) (Lactobacillus casei): purH (B3WF93; by sequence model)
- Lacticaseibacillus paracasei (strain ATCC 334 / BCRC 17002 / CCUG 31169 / CIP 107868 / KCTC 3260 / NRRL B-441) (Lactobacillus paracasei): purH (Q037V3; by sequence model)
- Lactiplantibacillus plantarum (strain ATCC BAA-793 / NCIMB 8826 / WCFS1) (Lactobacillus plantarum): purH (Q88U29; by sequence model)
- Lactobacillus acidophilus (strain ATCC 700396 / NCK56 / N2 / NCFM): purH (Q5FIV5; by sequence model)
- Lactobacillus delbrueckii subsp. bulgaricus (strain ATCC 11842 / DSM 20081 / BCRC 10696 / JCM 1002 / NBRC 13953 / NCIMB 11778 / NCTC 12712 / WDCM 00102 / Lb 14): purH (Q1G9G2; by sequence model)
- Lactobacillus delbrueckii subsp. bulgaricus (strain ATCC BAA-365 / Lb-18): purH (Q049M1; by sequence model)
- Lactococcus lactis subsp. cremoris (strain MG1363): purH (A2RJY0; by sequence model)
- Lactococcus lactis subsp. cremoris (strain SK11): purH (Q02Y66; by sequence model)
- Lactococcus lactis subsp. lactis (strain IL1403) (Streptococcus lactis): purH (Q9CFG0; by sequence model)
- Laribacter hongkongensis (strain HLHK9): purH (C1D6F1; by sequence model)
- Latilactobacillus sakei subsp. sakei (strain 23K) (Lactobacillus sakei subsp. sakei): purH (Q38XW3; by sequence model)
- Leifsonia xyli subsp. xyli (strain CTCB07): purH (Q6AD62; by sequence model)
- Leptospira biflexa serovar Patoc (strain Patoc 1 / ATCC 23582 / Paris): purH (B0SQ10; by sequence model)
- Leptospira biflexa serovar Patoc (strain Patoc 1 / Ames): purH (B0SGW3; by sequence model)
- Leptospira borgpetersenii serovar Hardjo-bovis (strain JB197): purH (Q04T56; by sequence model)
- Leptospira borgpetersenii serovar Hardjo-bovis (strain L550): purH (Q051H8; by sequence model)
- Leptospira interrogans serogroup Icterohaemorrhagiae serovar Lai (strain 56601): purH (Q8F3W6; by sequence model)
- Leptospira interrogans serogroup Icterohaemorrhagiae serovar copenhageni (strain Fiocruz L1-130): purH (Q72RT5; by sequence model)
- Leuconostoc citreum (strain KM20): purH (B1MY42; by sequence model)
- Leuconostoc mesenteroides subsp. mesenteroides (strain ATCC 8293 / DSM 20343 / BCRC 11652 / CCM 1803 / JCM 6124 / NCDO 523 / NBRC 100496 / NCIMB 8023 / NCTC 12954 / NRRL B-1118 / 37Y): purH (Q03Y85; by sequence model)
- Ligilactobacillus salivarius (strain UCC118) (Lactobacillus salivarius): purH (Q1WU55; by sequence model)
- Limosilactobacillus reuteri (strain DSM 20016) (Lactobacillus reuteri): purH (A5VHU2; by sequence model)
- Limosilactobacillus reuteri subsp. reuteri (strain JCM 1112) (Lactobacillus reuteri): purH (B2G5C2; by sequence model)
- Listeria innocua serovar 6a (strain ATCC BAA-680 / CLIP 11262): purH (Q92AP3; by sequence model)
- Listeria monocytogenes serotype 4a (strain HCC23): purH (B8DDZ2; by sequence model)
- Listeria monocytogenes serotype 4b (strain CLIP80459): purH (C1KW64; by sequence model)
- Listeria monocytogenes serotype 4b (strain F2365): purH (Q71YQ3; by sequence model)
- Listeria monocytogenes serovar 1/2a (strain ATCC BAA-679 / EGD-e): purH (Q8Y6C5; by sequence model)
- Listeria welshimeri serovar 6b (strain ATCC 35897 / DSM 20650 / CCUG 15529 / CIP 8149 / NCTC 11857 / SLCC 5334 / V8): purH (A0AJL9; by sequence model)

Enzyme classification: EC 3.5.4.10, IMP cyclohydrolase
Gene Ontology function: GO:0003937 IMP cyclohydrolase activity
Cross-references: Reactome R-HSA-73797.4; EcoCyc IMPCYCLOHYDROLASE-RXN; MetaCyc IMPCYCLOHYDROLASE-RXN; KEGG R01127
Rhea entry RHEA:18445. (part 1 of 2)
